# Complement
Organism: Homo sapiens
Source: ICELLNET, subfamily

Members (14):
1. C1QA, C3, C3AR1, C4A, C5AR1, CR1, CR2, CSPG4, FCER2, ITGAM, ITGAX, ITGB2, NRP1, RPS19